Caption: Shown are signaling pathways that repress transcription of the gene encoding CYP7A1, the rate-limiting enzyme in bile acid synthesis. Established pathways for the repression of Cyp7a1 in mice are indicated by solid lines. These include JNK and the nuclear bile acid receptor FXR. Activation of FXR represses CYP7A1 by induction of the orphan nuclear receptor SHP and FGF19, which acts through FGFR4. Activation of the nuclear receptors pregnane X receptor (PXR) and PPARα by xenobiotics and fatty acids, respectively, also represses CYP7A1 through unknown mechanisms. Speculative pathways are shown as dotted lines. In this issue, Ito and colleagues show that mice lacking βKlotho have increased Cyp7a1 expression and bile acid synthesis and are resistant to the formation of gallstones (). The similar phenotypes of βKlotho-KO and FGFR4-KO mice (), including increased bile acid synthesis and small gallbladders, suggest that these proteins may act through a common pathway.
Paper: Weaving βKlotho into bile acid metabolism. Antonio Moschetta, et al. J Clin Invest. 2005 Aug 1;115(8):2075-2077. PMC1180565, F1
Pathway figure: Shown are signaling pathways that repress transcription of the gene encoding CYP7A1, the rate-limiting enzyme in bile acid synthesis
